(Gal)2(GlcA)3(GlcNAc)2(Xyl)1(Ser)1 (cpd31383) in ModelSEED biochemistry

KEGG G00165

Formed in:
- UDPglucuronate + (Gal)2(GlcA)2(GlcNAc)2(Xyl)1(Ser)1 <=> UDP + (Gal)2(GlcA)3(GlcNAc)2(Xyl)1(Ser)1 (rxn40030)
Consumed in:
- UDP-N-acetylglucosamine + (Gal)2(GlcA)3(GlcNAc)2(Xyl)1(Ser)1 <=> UDP + (Gal)2(GlcA)3(GlcNAc)3(Xyl)1(Ser)1 (rxn40031)